MNXR194371: reaction in the MetaNetX namespace

Reaction: 1-(10Z-heptadecenoyl)-sn-glycero-3-phosphoethanolamine (MNXM1114869) + (9Z)-octadecenoyl-CoA (MNXM1364155) = 1-(10Z-heptadecenoyl)-2-(9Z-octadecenoyl)-sn-glycero-3-phosphoethanolamine (MNXM1119414) + CoA (MNXM727276)
Mass and charge balanced.

The same reaction in each source database:
- Rhea 65136: 1-(10Z-heptadecenoyl)-sn-glycero-3-phosphoethanolamine + (9Z)-octadecenoyl-CoA = 1-(10Z-heptadecenoyl)-2-(9Z-octadecenoyl)-sn-glycero-3-phosphoethanolamine + CoA
